Pathway: L-threonine biosynthesis
Organism: Escherichia coli (strain SMS-3-5 / SECEC)

Class: Amino-acid biosynthesis

Sub-pathway: L-threonine from L-aspartate
Step 4 of 5: Homoserine kinase, gene thrB (EcSMS35_0002), UniProt B1LFT4, EC 2.7.1.39
  L-homoserine + ATP = O-phospho-L-homoserine + ADP + H(+) [RHEA:13985]
  Location: Cytoplasm
  Function: Catalyzes the ATP-dependent phosphorylation of L-homoserine to L-homoserine phosphate.
  Evidence for the pathway: by sequence model
